# Oclacitinib (USAN)
KEGG drug D10141

[Properties]
* Formula: C15H23N5O2S
* Exact mass: 337.1572
* Mol weight: 337.44

[Efficacy]
* Antipruritic, Immunosuppressant (veterinary), Janus kinase (JAK) inhibitor

[Targets]
* JAK1

[Interactions]
* DDI search

[Class]
* Anti-inflammatory
* DG01985  Disease modifying anti-rheumatic drug (DMARD)
* DG02020  JAK inhibitor

[Classification]
* Drug groups > Anti-inflammatory > DG01985  Disease modifying anti-rheumatic drug (DMARD) > DG02020  JAK inhibitor > DG02005  Oclacitinib
* Target-based classification of drugs > Protein kinases > Non-receptor tyrosine kinases > JAK family > JAK1

[Comment]
* Treatment of atopic dermatitis and pruritus, veterinary pharmaceutical
* Chemical structure group: DG02005

[Cross-references]
* CAS: 1208319-26-9
* PubChem: 135626859
* LigandBox: D10141
